Possible Homo sapiens genes, matched automatically to the figure's text: GFAP, S100B, SOX9, SOX8, SOX10, CD80, CD86, GDNF, PPARA

Caption: Working model of activation of EGC and induction of a “reactive EGC phenotype,” in ENS: a variety of neurotransmitters and potential gliotransmitters can activate EGC including 5-HT, ACh, GABA, glutamate, lipids, ATP, uridine triphosphate, ADP, and adenosine. Intestinal infection with bacteria or viruses, inflammatory mediators, IBD, or POI can induce a reactive glial cell phenotype. HIV virus or JC virus can infect hEGC and cause phenotypic changes, associated with changes in neural behavior. Bacterial infection with AIEC or Shigella flexneri can activate EGC, but they can discriminate between these pathogenic bacteria and probiotic bacteria (Lactobacillus paracasei). Inflammatory mediators released in the gut in response to infection, IBD, or POI can activate EGC. The “reactive glial phenotype” can release protective factors (neurotrophin-3, GDNF, GNSO, and PEA/PPAR-α) or destructive factors (proinflammatory mediators such as IL1β, IL-6, tumor necrosis factor-α, MCP-1, activation of the mitogen-activated protein kinase/NF-κB proinflammatory transcription pathway, upregulation of MHC class II molecules, and activation of TLRs). Such insults in various pathologic situations can alter EGC mechanosensitivity, Ca2+signaling, and purinergic signaling. Abnormal glial function is expected to alter neuron-to-glial communication, neural circuit behavior in the ENS, neuromuscular transmission, and GI motility. Mø, macrophage; EEC, enteroendocrine cells; SMC, smooth muscle cells; TLR, Toll-like receptors.
Paper: Enteric Glial Cells: A New Frontier in Neurogastroenterology and Clinical Target for Inflammatory Bowel Diseases. Fernando Ochoa-Cortes, et al. Inflamm Bowel Dis. 2016 Feb;22(2):433-449. PMC4718179, FIGURE 4
Pathway figure: Activation of EGC and induction of a reactive EGC phenotype
